(9Z)-hexadecenoyl-CoA + 1-(9Z-octadecenoyl)-sn-glycero-3-phosphate = 1-(9Z-octadecenoyl)-2-(9Z-hexadecenoyl)-sn-glycero-3-phosphate + CoA
Rhea reaction RHEA:40195

Left side:
- (9Z)-hexadecenoyl-CoA [palmitoleoyl-CoA(4−)]: CHEBI:61540; formula C37H60N7O17P3S, charge -4; SMILES CCCCCC/C=C\CCCCCCCC(=O)SCCNC(=O)CCNC(=O)[C@H](O)C(C)(C)COP(=O)([O-])OP(=O)([O-])OC[C@H]1O[C@@H](n2cnc3c(N)ncnc32)[C@H](O)[C@@H]1OP(=O)([O-])[O-]
- 1-(9Z-octadecenoyl)-sn-glycero-3-phosphate [1-oleoyl-sn-glycero-3-phosphate(2−)]: CHEBI:74544; formula C21H39O7P, charge -2; SMILES CCCCCCCC/C=C\CCCCCCCC(=O)OC[C@@H](O)COP(=O)([O-])[O-]
Right side:
- 1-(9Z-octadecenoyl)-2-(9Z-hexadecenoyl)-sn-glycero-3-phosphate [1-(9Z)-octadecenoyl-2-(9Z)-hexadecenoyl-sn-glycero-3-phosphate(2−)]: CHEBI:74697; formula C37H67O8P, charge -2; SMILES CCCCCC/C=C\CCCCCCCC(=O)O[C@H](COC(=O)CCCCCCC/C=C\CCCCCCCC)COP(=O)([O-])[O-]
- CoA [coenzyme A(4−)]: CHEBI:57287; formula C21H32N7O16P3S, charge -4; SMILES CC(C)(COP(=O)([O-])OP(=O)([O-])OC[C@H]1O[C@@H](n2cnc3c(N)ncnc32)[C@H](O)[C@@H]1OP(=O)([O-])[O-])[C@@H](O)C(=O)NCCC(=O)NCCS
Reaction SMILES (left to right): CCCCCC/C=C\CCCCCCCC(=O)SCCNC(=O)CCNC(=O)[C@H](O)C(C)(C)COP(=O)([O-])OP(=O)([O-])OC[C@H]1O[C@@H](N2C=NC3=C2N=CN=C3N)[C@H](O)[C@@H]1OP(=O)([O-])[O-].CCCCCCCC/C=C\CCCCCCCC(=O)OC[C@@H](O)COP(=O)([O-])[O-]>>[H][C@@](COC(=O)CCCCCCC/C=C\CCCCCCCC)(COP(=O)([O-])[O-])OC(=O)CCCCCCC/C=C\CCCCCC.CC(C)(COP(=O)([O-])OP(=O)([O-])OC[C@H]1O[C@@H](N2C=NC3=C2N=CN=C3N)[C@H](O)[C@@H]1OP(=O)([O-])[O-])[C@@H](O)C(=O)NCCC(=O)NCCS
Status: approved, chemically balanced.

Enzymes curated in Swiss-Prot (4 proteins, 4 organisms):
- Homo sapiens (Human): AGPAT1, 1-acyl-sn-glycerol-3-phosphate acyltransferase alpha (Q99943; physiological direction left-to-right; experimental; PMID:9461603)
- Bos taurus (Bovine): AGPAT1, 1-acyl-sn-glycerol-3-phosphate acyltransferase alpha (Q95JH2; physiological direction left-to-right; by similarity)
- Mus musculus (Mouse): Agpat1, 1-acyl-sn-glycerol-3-phosphate acyltransferase alpha (O35083; physiological direction left-to-right; by similarity)
- Ovis aries (Sheep): AGPAT1, 1-acyl-sn-glycerol-3-phosphate acyltransferase alpha (Q95JH0; physiological direction left-to-right; by similarity)

Literature: PMID:9461603
